E3 ubiquitin-protein ligase SIAH2 (gene SIAH2, UniProt O43255, HMDBP09308, locus 3q25); also called Seven in absentia homolog 2, Siah-2, hSiah2

Organism: Homo sapiens
Type: enzyme
EC: 2.3.2.27
Location: Cytoplasm; Nucleus (Probable)
General function: Involved in ubiquitin-dependent protein catabolic process
Specific function: E3 ubiquitin-protein ligase that mediates ubiquitination and subsequent proteasomal degradation of target proteins. E3 ubiquitin ligases accept ubiquitin from an E2 ubiquitin- conjugating enzyme in the form of a thioester and then directly transfers the ubiquitin to targeted substrates. Mediates E3 ubiquitin ligase activity either through direct binding to substrates or by functioning as the essential RING domain subunit of larger E3 complexes. Triggers the ubiquitin-mediated degradation of many substrates, including proteins involved in transcription regulation (POU2AF1, PML, NCOR1), a cell surface receptor (DCC), an antiapoptotic protein (BAG1), and a protein involved in synaptic vesicle function in neurons (SYP). It is thereby involved in apoptosis, tumor suppression, cell cycle, transcription and signaling processes. Has some overlapping function with SIAH1. Triggers the ubiquitin-mediated degradation of TRAF2, whereas SIAH1 can not. Promotes monoubiquitination of SNCA
Domains: Sina (PF03145)

Associated metabolites
Adenosine monophosphate; Pyrophosphate; Adenosine triphosphate; Phosphate

Gene Ontology
Component: nucleus; intracellular membrane-bounded organelle; membrane-bounded organelle; organelle
Function: cation binding; small conjugating protein ligase activity; ubiquitin-protein ligase activity; acid-amino acid ligase activity; ligase activity, forming carbon-nitrogen bonds; protein binding; catalytic activity; ion binding; ligase activity; metal ion binding; zinc ion binding; transition metal ion binding; binding
Process: ubiquitin-dependent protein catabolic process; modification-dependent protein catabolic process; modification-dependent macromolecule catabolic process; cellular macromolecule catabolic process; macromolecule catabolic process; multicellular organismal development; metabolic process; catabolic process; protein modification by small protein conjugation; protein modification by small protein conjugation or removal; multicellular organismal process; protein modification process; macromolecule modification; macromolecule metabolic process; protein ubiquitination

References
PMID 15489334, PMID 11389839, PMID 9334332, PMID 16509823, PMID 9403064, PMID 11483518, PMID 12810624, PMID 19224863, PMID 10207103, PMID 12411493